Organism: Homo sapiens
Category: Metabolic

## Summary
Gadoversetamide is an MRI contrast agent used for MRI diagnostic procedures to provide increased enhancement and visualization of lesions of the brain, spine and liver, including tumors. Based on the behavior of protons when placed in a strong magnetic field, which is interpreted and transformed into images by magnetic resonance (MR) instruments. MR images are based primarily on proton density and proton relaxation dynamics. MR instruments are sensitive to two different relaxation processes, the T1 (spin-lattice or longitudinal relaxation time) and T2 (spin-spin or transverse relaxation time). Paramagnetic agents contain one or more unpaired electrons that enhance the T1 and T2 relaxation rates of protons in their molecular environment. In MRI, visualization of normal and pathological brain, spinal and hepatic tissue depends in part on variations in the radio frequency signal intensity that occur with changes in proton density, alteration of the T1, and variation in T2. When placed in a magnetic field, gadoversetamide shortens the T1 and T2 relaxation times in tissues where it accumulates. At the recommended dose, the effect is primarily on T1 relaxation time, and produces an increase in signal intensity (brightness). Gadoversetamide does not cross the intact blood-brain barrier; therefore, it does not accumulate in normal brain tissue or in CNS lesions that may have a normal blood-brain barrier (e.g., cysts, mature post-operative scars). Abnormal vascularity or disruption of the blood-brain barrier allows accumulation of gadoversetamide in lesions such as neoplasms, abscesses, and subacute infarcts. Diethylenetriamine pentaacetate (DTPA) and its derivatives, which are commonly used as organic ligands in gadolinium-based contrast agents (GBCAs), are designed to form stable complexes with gadolinium ions (Gd3+). These complexes enhance the contrast in medical imaging, particularly in magnetic resonance imaging (MRI). When these GBCAs are administered for imaging, they are primarily eliminated from the body through renal excretion, and a significant portion of them is excreted largely unchanged.

## Proteins
Solute carrier organic anion transporter family member 1B1 (SLCO1B1, Q9Y6L6)

## Compounds and other labels in the diagram
Gadolinium; Gadoversetamide; Liver

## References
PMID 29126136

Pathway: Gadoversetamide Metabolism (PW128499)